# Estradiol and levonorgestrel
KEGG drug D09187
Also called: Wellnara (TN); Climara pro (TN)

Properties:
- Component: Estradiol, Levonorgestrel

Efficacy:
- Osteoporosis agent, Replenisher (hormone)

Diseases:
- Osteoporosis

Metabolism:
- Enzyme: CYP3A4

Class:
- Musculo-skeletal system agent
- DG03232  Osteoporosis agent
- Metabolizing enzyme substrate
- DG01633  CYP3A/CYP3A4 substrate
- DG02913  CYP3A4 substrate

Classification:
- Anatomical Therapeutic Chemical (ATC) classification > G GENITO URINARY SYSTEM AND SEX HORMONES > G03 SEX HORMONES AND MODULATORS OF THE GENITAL SYSTEM > G03F PROGESTOGENS AND ESTROGENS IN COMBINATION > G03FA Progestogens and estrogens, fixed combinations > G03FA11 Levonorgestrel and estrogen
- Anatomical Therapeutic Chemical (ATC) classification > G GENITO URINARY SYSTEM AND SEX HORMONES > G03 SEX HORMONES AND MODULATORS OF THE GENITAL SYSTEM > G03F PROGESTOGENS AND ESTROGENS IN COMBINATION > G03FB Progestogens and estrogens, sequential preparations > G03FB09 Levonorgestrel and estrogen
- USP drug classification > Hormonal Agents, Stimulant/Replacement/Modifying (Sex Hormones/Modifiers) > Hormonal Agents, Stimulant/Replacement/Modifying (Sex Hormones/Modifiers), Other > Estradiol/ Levonorgestrel
- Therapeutic category of drugs in Japan > 2  Agents affecting individual organs > 24  Hormones > 248  Mixed hormone preparations > 2482  Estrogens and progestins
- Drug groups > Musculo-skeletal system agent > DG03232  Osteoporosis agent
- Drug groups > Metabolizing enzyme substrate > DG01633  CYP3A/CYP3A4 substrate > DG02913  CYP3A4 substrate
- Drug metabolizing enzymes and transporters [br08309.html] > Drug metabolizing enzymes

Comment:
- Treatment of Postmenopausal osteoporosis
- Therapeutic category: 2482
- ATC code: G03FA11 G03FB09
- Product: D09187<JP/US>

Cross-references:
- PubChem: 96025867
